Pathway figure: Schematic diagram of the RAS in the lung showing the role of ACE2 as a key element in the counter-regulatory axis of the RAS (elements in green; reviewed in Arendse et al.)
Paper: Hypertension, the renin–angiotensin system, and the risk of lower respiratory tract infections and lung injury: implications for COVID-19. Reinhold Kreutz, et al. Cardiovasc Res. 2020 Apr 15 :cvaa097. PMC7184480, F2
Possible Homo sapiens genes, matched automatically to the figure's text: ACE, TMPRSS2, ACE2, ATR, ADAM17

Caption: (A) Schematic diagram of the RAS in the lung showing the role of ACE2 as a key element in the counter-regulatory axis of the RAS (elements in green; reviewed in Arendse et al.). ACE2, a membrane-bound enzyme is cleaved (shedding) by ADAM17 into a soluble form released in the body fluids. ACE2 opposes the harmful effects on lung injury of the Ang II–AT1R axis (elements in red) by activating MasR and AT2R signalling. (B) ACE2 is expressed in airway epithelial cells including alveolar epithelial type II cells (AECII) in the lung. After infection, SARS-CoV-2 binds through its viral spike protein to host cell membrane-bound ACE2, thereby promoting viral cell entry and subsequent replication. SARS-CoV-2 requires in addition the cellular serine protease TMPRSS2, which will process SARS-CoV-2 by enzymatic cleavage of the spike protein and support cell entry. Importantly, binding of SARS-CoV-2 may lead to down-regulation of ACE2, and thus its own binding receptor required for cell entry. Impairment of ACE2 activity in the lung results in activation of the harmful Ang II–AT1R axis. This aggravates the viral pathogenicity of SARS-CoV-2, tipping the scale in favour of lung damage. A soluble form of human ACE2 (rhACE2) is currently considered as a therapeutic approach to act as a decoy halting the interaction between SARS-CoV-2 and ACE2 to lessen viral entry. In addition, an inhibitor for TMPRSS2, i.e. camostat mesylate, which is available and approved for other diseases, could be considered for treatment of SARS-CoV-2 by inhibiting cell entry. Pharmacological treatment with ARBs (C) or ACEIs (D) will modulate several components of the RAS either directly or by affecting feedback loops. Treatment with ARBs protects against lung injury by AT1R receptor blockade. The corresponding increase in Ang II and Ang I levels will at the same time activate the protective axis and thereby reduce viral pathogenicity. ARBs have been shown to increase ACE2 expression in various tissues, though current evidence for the lungs (particularly in human) is lacking (Table ). Assuming that ARBs can also up-regulate ACE2 in the lung, this will contribute to their protective effect. Protective Ang 1-7, can be also generated by neutral endopeptidase (NEP) or neprilysin. Therefore, the protective effect mediated by Ang1-7 is expected to be lower in response to treatment with ARNIs containing sacubitril. (D) Treatment with ACEIs can primarily protect from lung injury by reducing Ang II levels due to the inhibition of Ang I to Ang II conversion. Additional indirect effects supporting the protective axis can contribute to their beneficial effects. An overall effect on lung tissue protection could additionally be promoted by modulation of ACE2, albeit the data supporting this mechanism are scant (Table ). ACEi, angiotensin converting enzyme inhibitor; ARB, angiotensin receptor blocker; ACE, angiotensin-converting enzyme; ACE2, angiotensin-converting enzyme 2; ARNI, angiotensin receptor neprilysin inhibitor; AT1R, angiotensin II receptor type 1; AT2R, angiotensin II receptor type 2; MasR, Mas receptor; RAS, renin–-angiotensin system; rhACE2, recombinant human ACE2; TMPRSS2, type II transmembrane serine protease. Thicker arrows indicate a predominant pathway or an augmented activation; ↑↑ = up-regulation; ↑↓ = non-consistent effect.
